The Copper Resistance (CopD) Family (TC 9.B.62)
===============================================

Transporter Classification Database family. Class 9: Incompletely Characterized Transport Systems; subclass 9.B: Putative transport proteins. Superfamily: Copper Resistance (CuR) Superfamily.

The CopD family consists of many homologues with 8 putative TMSs and sizes of about 300 residues from Gram-negative and Gram-positive bacteria. Some homologues from Gram-positive bacteria are larger (Listeria monocytogenes, 541 aas; Corynebacterium efficiens, 356 aas; Streptomyces coelicolor, 680 aas). Some of these proteins are multidomain proteins with extra soluble or membrane integrated domains of unknown function. The E. coli homologue, PcoD, present in an operon (pcoABCDRS), has been characterized from plasmid pRJ1004 (Brown et al., 1995). It is homologous to the CopD protein of Pseudomonas syringae pv. tomato. The proteins in this operon appear to catalyze copper efflux in the logarithmic growth phase but allow accumulation in stationary phase (Brown et al., 1995). Other constituents present in the outer membrane (PcoB) and in the periplasm (PcoA and C) may be involved (Lee et al., 2002; Silver and Ji, 1994). Transcription of pco/cop operons may be controlled by two-component systems such as the PcoS/PcoR sensor kinase/response regulator system. The mechanism of copper resistance is not known but may involve either (1) copper efflux, (2) copper uptake plus periplasmic copper sequestration by CopA and CopC, or (3) copper uptake by a two component CopD-CopC system coupled to an unknown resistance mechanism.